# IscR regulon

Organism: Proteus mirabilis HI4320
Source: RegPrecise 3
Regulator type: Transcription factor
Regulation mode: activator (repressor)
Size: 9 genes in 2 operons
Method: comparative genomics reconstruction; positions are relative to the first gene's start codon

Regulated operons:
- nfuA. Site: ATAACCAACCAGAACAGTCAACTAT at -38 (score 6.3). Genes: nfuA (PMI2926): NfuA Fe-S protein maturation.
- iscR-iscS-iscU-iscA-hscB-hscA-fdx-yfhJ. Sites: ATACCTGACTAAAACACTCAGATAA at -88 (score 6.2); ATAGTTGACTAAATTACTCAGGAAT at -63 (score 6.6). Genes: iscR (PMI1861): Iron-sulfur cluster regulator IscR; iscS (PMI1860): Cysteine desulfurase (EC 2.8.1.7), IscS subfamily; iscU (PMI1859): Iron-sulfur cluster assembly scaffold protein IscU; iscA (PMI1858): Iron binding protein IscA for iron-sulfur cluster assembly; hscB (PMI1857): co-chaperone protein HscB; hscA (PMI1856): Chaperone protein HscA; fdx (PMI1855): ferredoxin, 2Fe-2S type, ISC system; yfhJ (PMI1854): putative Fe-S cluster assembly protein.

Biological process: Iron-sulfur cluster biogenesis
Effector: Iron-sulfur cluster redox state
Regulator family: Rrf2
Regulator locus tag: PMI1861
Regulog: IscR - Enterobacteriales
